(2R,3R)-2,3-dihydrogossypetin (cpd39384) in ModelSEED biochemistry

formula C15H12O8, charge 0; SMILES O=C1c2c(O)cc(O)c(O)c2O[C@H](c2ccc(O)c(O)c2)[C@H]1O; InChIKey ZHPLPRUARZZBET-UONOGXRCSA-N

Synonyms: (2R,3R)-2-(3,4-dihydroxyphenyl)-3,5,7,8-tetrahydroxy-2,3-dihydro-4H-chromen-4-one

ChEBI 16965

Formed in:
- NADH + O2 + H+ + Taxifolin => H2O + NAD + (2R,3R)-2,3-dihydrogossypetin (rxn49344)
- NADPH + O2 + H+ + Taxifolin => H2O + NADP + (2R,3R)-2,3-dihydrogossypetin (rxn49345)